Organism: Homo sapiens

Regulation collected from pathway and interaction resources:
FOXP3 (Forkhead box protein P3) regulates transcription of [this gene product] [HTRIdb; PMID 20554955]

Intercellular roles and location: ecm, receptor, secreted

Target: KIR3DX1
Identifier: Q9H7L2
Protein name: Putative killer cell immunoglobulin-like receptor-like protein KIR3DX1